DEFA5
Organism: Homo sapiens
Identifier: Q01523
Protein name: Defensin alpha 5

Regulation collected from pathway and interaction resources:
1. NOD2 (Nucleotide-binding oligomerization domain-containing protein 2) activates DEFA5 [Macrophage; PMID 15479689]
2. CTNNB1 (Catenin beta-1) induces transcription of DEFA5 [TFactS; PMID 12782598]
3. TCF4 (Transcription factor 4) induces transcription of DEFA5 [TRRUST, DoRothEA confidence D; PMID 19221600]
4. Binding partners, no direction known: DEFA5 [HINT, InnateDB; PMID 17088326, 19589339, 22573326, 25782105, 29858013]

Intercellular roles and location: ecm, extracellular, intracellular, secreted